Organism: Homo sapiens
Source: DisGeNet, disease

Members (44):
AKR1C4, ANK3, BDNF, BHLHE40, CACNA1C, CACNA1D, COMT, CPLX1, CPLX2, DIXDC1, DRD1, DRD5, GAD1, GAD2, GRIK2, GRK3, GSK3A, GSK3B, HTR2A, INS, ME2, MTHFR, NDUFV2, NR3C1, NTNG1, NTNG2, NTRK1, NTRK2, PDE4B, POMC, PVALB, RELN, S100B, SERPINA1, SLC5A3, SLC6A4, SNAP25, SP4, TAC1, TACR1, TENM4, TRPC3, TRPM2, TSHB

Category: Manic Disorder